Reaction: CMP (MNXM1103302) + 2 H(+) (MNXM1) + Phosphatidylserine (dioctadec-11-enoyl, n-C18:1) (MNXM7662) = CDP-1,2-dioctadec-11-enoylglycerol (MNXM736319) + L-serine (MNXM737787)
Mass and charge balanced.
Compounds:
- CMP (MNXM1103302; chebi:60377), C9H12N3O8P, charge -2, SMILES NC1=NC(=O)N([C@@H]2O[C@H](COP(=O)([O-])[O-])[C@@H](O)[C@H]2O)C=C1
- H(+) (MNXM1; mnx:PROTON), H, charge 1, SMILES [H+]
- Phosphatidylserine (dioctadec-11-enoyl, n-C18:1) (MNXM7662; biggM:ps181), C42H76NO10P, charge -2, SMILES CCCCCCC=CCCCCCCCCCC(=O)OCC(COP(=O)([O-])OCCNC(=O)[O-])OC(=O)CCCCCCCCCC=CCCCCCC
- CDP-1,2-dioctadec-11-enoylglycerol (MNXM736319; biggM:cdpdodec11eg), C48H83N3O15P2, charge -2, SMILES CCCCCCC=CCCCCCCCCCC(=O)OCC(COP(=O)([O-])OP(=O)([O-])OCC1OC(N2C=CC(N)=NC2=O)C(O)C1O)OC(=O)CCCCCCCCCC=CCCCCCC
- L-serine (MNXM737787; chebi:33384), C3H7NO3, charge 0, SMILES [NH3+][C@@H](CO)C(=O)[O-]

The same reaction in each source database:
- BiGG: CMP C9H12N3O8P + H+ + Phosphatidylserine (dioctadec-11-enoyl, n-C18:1) = CDP-1,2-dioctadec-11-enoylglycerol + L-Serine
- VMH: CDP-1,2-dioctadec-11-enoylglycerol + L-serine => h + CMP + phosphatidylserine (dioctadec-11-enoyl, n-C18:1)

Names: Phosphatidylserine syntase (n-C18:1); CDP-diacylglycerol--serine O-phosphatidyltransferase
EC numbers: 2.7.8.8 (CDP-diacylglycerol--serine O-phosphatidyltransferase)
Source identifiers: BiGG PSSA181, VMH PSSA181
MetaNetX MNXR103272
